Curated chemical-gene interactions, Comparative Toxicogenomics Database
Organism: Rattus norvegicus

The compound results in decreased activity of protein alternative form:
- Nr1i3 (PMID 21778469)

Interactions in context:
- the compound inhibits the reaction [CYP2E1 protein results in increased hydroxylation of Chlorzoxazone] (PMID 21600194)
- Clotrimazole inhibits the reaction [the compound results in decreased activity of NR1I3 protein alternative form] (PMID 21778469)
- the compound inhibits the reaction [Clotrimazole results in increased activity of NR1I3 protein mutant form] (PMID 21778469)

Compound: Imidazoles (MeSH D007093)
